Transferred to 3.6.1.70
EC 3.1.11.8
Class: Hydrolases > Acting on ester bonds > Exodeoxyribonucleases producing 5'-phosphomonoesters

Comment
* Transferred entry: guanosine-5'-diphospho-5'-[DNA] diphosphatase. Now EC 3.6.1.70, guanosine-5'-diphospho-5'-[DNA] diphosphatase

History
* EC 3.1.11.8 created 2017, deleted 2019
